putative aldouronate transport system permease protein
KEGG ortholog K17320
Symbol: lplC

## Pathways
  ABC transporters (map02010)

## Functional classification
  KEGG Orthology (KO) > Brite Hierarchies > Protein families: signaling and cellular processes > Transporters
  Transporters > ABC transporters, prokaryotic type > Saccharide, polyol, and lipid transporters > Putative aldouronate transporter

## Genes in model organisms
  Bacillus subtilis subsp. subtilis 168: lplC

## Cross-references
  COG: COG0395
  TC: 3.A.1.1.9 3.A.1.1.29

## References
  Chow V et al. Structure, function, and regulation of the aldouronate utilization gene cluster from Paenibacillus sp. strain JDR-2. J Bacteriol 189:8863-70 (2007) doi:10.1128/JB.01141-07
